Pathway figure: Depiction of generation and effect of free radicals
Paper: Multiscale Process Modelling in Translational Systems Biology of Leishmania major: A Holistic view. Nutan Chauhan, et al. Sci Rep. 2020;10:785. PMC6972910, F14

Caption: Depiction of generation and effect of free radicals. Inside mitochondria, source of generation of ROS (reactive oxygen species) are Fumarase reductase (FR) and Ubiquinone 9 (UQ) carrying single electron reaction in ETC in mitochondrial membrane contributing to the generation of superoxide anion free radicals (O2•−) which are usually detoxified by other membrane bound complexes (eg., cytc, etc., not shown in the figure) by transporting the electron to oxygen. Superoxide anion free radicals contribute to form other ROS and damage various proteins, DNA and lipids. Similarly, leishmanial Nitric oxide synthase (NOS), in unfavorable circumstances, synthesizes NO• ions that further contribute to the formation of RNI (reactive nitrogen species). ROS and RNI also inactivate Fe-S cluster proteins (Fumarase reductase (FR) and Aconitase) by leaching out their iron centres. ROS and RNI also decrease GSH (glutathione) level thereby directly affecting the synthesis of trypanothione (T[SH]2) and activation of various T[SH]2 dependent proteins and enzymes. These reactive species also inactivates glyoxalase I (GLOI), an important rate limiting enzyme in a two-step methylglyoxal (MGO), a highly reactive metabolite and a by-product of glycolysis, detoxification pathway. Further, inactivation of GLOI enzyme can also be carried out by drugs or inhibitors leading to the increased level of MGO. MGO, when in excess, irreversibly modifies proteins (including GLOI) by reacting with their Arg and Lys residues and forms advanced glycation end products (AGEs), (leading to the degradation of proteins), and MGO•- free radicals.
